AP2M1 (adaptor-related protein complex 2, mu 1 subunit)
Signalling relations curated in SPIKE. Organism: Homo sapiens.

Upstream: MIR224 inhibits (-) AP2M1. Luciferase activity assay [Mouillet 2010, PMID 20065103]
Interacts with: RALBP1 (IP) [PMID 10910768, 16713569]; ANKS6 (IP) [PMID 16713569]; AP2A2 (IP) [PMID 16713569]; NDRG1 (Y2H) [PMID 17145710, 17220478]; GRB2 (Y2H) [PMID 12577067, 17145710]; GAK (IP) [PMID 16713569]; FURIN (IP) [PMID 16713569]; MED4 (IP) [PMID 16189514, 16713569]; RSPH14 (IP) [PMID 16189514, 16713569]; CD22 (IP) [PMID 16713569]; ZBTB45 (IP) [PMID 16713569]; ARG2 (IP) [PMID 16713569]; RPL22 (IP) [PMID 16713569]; DPPA2 (IP) [PMID 16189514, 16713569]; SF3B2 (IP) [PMID 16713569]; PKM (IP) [PMID 16713569]; LAMP1 (IP) [PMID 16713569]; LY9 (IP) [PMID 16713569]; AP2S1 (IP) [PMID 16713569]; CTLA4 (IP) [PMID 16713569]; DAB2 (IP) [PMID 16713569]; DVL2 (IP) [PMID 16189514, 16713569, 17199046]; RRP12 (Y2H) [PMID 12421765]; AP2B1 (IP) [PMID 16189514, 16713569]; MEGF10 (Y2H) [PMID 12421765, 17145710]
Interacts with: ZBTB8A (IP) [PMID 16189514, 16713569]; FXR2 (IP) [PMID 16189514, 16713569]; TBC1D5 (IP) [PMID 16189514, 16713569]; IKZF1 (IP) [PMID 16189514, 16713569]; ADRA1B (IP) [PMID 16713569]; RUNDC3A (Y2H) [PMID 16189514]; EHD2 (IP) [PMID 16713569]